5beta-Cholestane-3alpha,7alpha,26-triol (cpd03227) in ModelSEED biochemistry

formula C27H48O3, charge 0, mass 420.0; SMILES CC(CO)CCC[C@@H](C)[C@H]1CC[C@H]2[C@@H]3[C@H](O)C[C@@H]4C[C@H](O)CC[C@]4(C)[C@H]3CC[C@]12C; InChIKey OQIJRBFRXGIHMI-UGMUFZQESA-N

Synonyms: 3alpha,7alpha,26-Trihydroxy-5beta-cholestane

KEGG C05444; BiGG xol7ah3

Formed in:
- NADPH + O2 + H+ + 5beta-Cholestane-3alpha,7alpha-diol => H2O + NADP + 5beta-Cholestane-3alpha,7alpha,26-triol (rxn03283, EC 1.14.13.15)
Consumed in:
- NAD + 5beta-Cholestane-3alpha,7alpha,26-triol <=> NADH + H+ + 3alpha,7alpha-Dihydroxy-5beta-cholestan-26-al (rxn03282, EC 1.1.1.1)
- 5beta-Cholestane-3alpha,7alpha,26-triol => 2 H+ + 3alpha,7alpha-Dihydroxy-5beta-cholestan-26-al (rxn15777, EC 1.14.13.15)